2-Hydroxy-4-(2-oxo-1,3-dihydro-2H-inden-1-ylidene)but-2-enoic acid + H2O <=> 1-Formyl-2-indanone + Pyruvate
KEGG reaction R05544

## Equation
2-Hydroxy-4-(2-oxo-1,3-dihydro-2H-inden-1-ylidene)but-2-enoic acid + H2O <=> 1-Formyl-2-indanone + Pyruvate

## Compounds
  H2O (C00001, H2O)
  Pyruvate (C00022, C3H4O3)
  2-Hydroxy-4-(2-oxo-1,3-dihydro-2H-inden-1-ylidene)but-2-enoic acid (C07725, C13H10O4)
  1-Formyl-2-indanone (C07726, C10H8O2)

## Substrate-product pairs
  Pyruvate / 2-Hydroxy-4-(2-oxo-1,3-dihydro-2H-inden-1-ylidene)but-2-enoic acid (RC01411)
  2-Hydroxy-4-(2-oxo-1,3-dihydro-2H-inden-1-ylidene)but-2-enoic acid / 1-Formyl-2-indanone (RC01415)

## Pathways
  Polycyclic aromatic hydrocarbon degradation (map00624)
  Microbial metabolism in diverse environments (map01120)
